NR0B1 (nuclear receptor subfamily 0 group B member 1)
Homo sapiens, CollecTRI

Content: signed transcription factor to target gene interactions collected from curated and text-mined resources

Activated targets (3):
- POU5F1 (POU class 5 homeobox 1): ExTRI, NTNU curated; PMID 20943815
- PBX1 (PBX homeobox 1): TRRUST; PMID 18984668
- NOS1 (nitric oxide synthase 1): ExTRI, GEREDB, TRRUST; PMID 12456803, 19726747

Repressed targets (18):
- HSD3B1 (hydroxy-delta-5-steroid dehydrogenase, 3 beta- and steroid delta-isomerase 1): GEREDB; PMID 9751505
- CAMP (cathelicidin antimicrobial peptide): TRRUST; PMID 12213901
- CCND1 (cyclin D1): NTNU curated; PMID 20421209
- NR1H4 (nuclear receptor subfamily 1 group H member 4): ExTRI, TRRUST; PMID 21856289
- ZFP42 (ZFP42 zinc finger protein): ExTRI, GEREDB; PMID 19528230
- MC2R (melanocortin 2 receptor): ExTRI, GEREDB; PMID 11248736, 15879363
- CYP17A1 (cytochrome P450 family 17 subfamily A member 1): ExTRI, GEREDB, TRRUST; PMID 11145739, 11592817, 11857908, 12566726, 15155786
- PPARGC1A (PPARG coactivator 1 alpha): GEREDB; PMID 16314306
- NANOG (Nanog homeobox): GEREDB; PMID 19528230
- NR4A1 (nuclear receptor subfamily 4 group A member 1): ExTRI, GEREDB; PMID 15155786
- STAR (steroidogenic acute regulatory protein): ExTRI, TRRUST; PMID 10403575, 11384875, 11427738, 11459805, 15181096, 16857744, 18787026, 19822634, 22427816, 9384387
- LHB (luteinizing hormone subunit beta): ExTRI, GEREDB; PMID 10318795, 15155786, 18202527
- G6PC1 (glucose-6-phosphatase catalytic subunit 1): ExTRI, GEREDB; PMID 19651776
- ESRRG (estrogen related receptor gamma): GEREDB, TRRUST; PMID 16314306
- CYP19A1 (cytochrome P450 family 19 subfamily A member 1): ExTRI, GEREDB, TRRUST; PMID 11427738, 12213901, 14580722, 17342735, 22427816, 23846226
- CYP11A1 (cytochrome P450 family 11 subfamily A member 1): ExTRI, GEREDB; PMID 11427738, 19188450, 9751505
- NR3C1 (nuclear receptor subfamily 3 group C member 1): GEREDB; PMID 18417736
- NR5A1 (nuclear receptor subfamily 5 group A member 1): ExTRI, GEREDB, TRRUST; PMID 10446902, 10965053, 11384875, 11796523, 11990799, 15879363, 20943815

Targets with no sign in the literature, counted as activated by default (38):
- GATA4 (GATA binding protein 4): ExTRI; PMID 11259267
- RNF31 (ring finger protein 31): ExTRI; PMID 19237537
- NR1H3 (nuclear receptor subfamily 1 group H member 3): ExTRI; PMID 20080977
- NCOR2 (nuclear receptor corepressor 2): ExTRI; PMID 12771131
- PIK3C3 (phosphatidylinositol 3-kinase catalytic subunit type 3): ExTRI; PMID 19726747
- ABCD3 (ATP binding cassette subfamily D member 3): ExTRI; PMID 10504404
- CNOT2 (CCR4-NOT transcription complex subunit 2): ExTRI; PMID 16712523
- ZNF461 (zinc finger protein 461): ExTRI; PMID 12697699
- FLI1 (Fli-1 proto-oncogene, ETS transcription factor): ExTRI; PMID 16206264
- DR1 (down-regulator of transcription 1): ExTRI; PMID 12660231
- PLG (plasminogen): ExTRI; PMID 11278756
- RLF (RLF zinc finger): ExTRI; PMID 11861512
- NR0B1 (nuclear receptor subfamily 0 group B member 1): ExTRI; PMID 10446902, 10848616, 11427738, 12606353, 16206264, 16314306, 18591936, 9232190
- OXT (oxytocin/neurophysin I prepropeptide): ExTRI; PMID 9607816
- NR5A2 (nuclear receptor subfamily 5 group A member 2): ExTRI; PMID 15181096
- FDFT1 (farnesyl-diphosphate farnesyltransferase 1): ExTRI; PMID 18676367
- PIK3R1 (phosphoinositide-3-kinase regulatory subunit 1): ExTRI; PMID 19726747
- VGLL2 (vestigial like family member 2): ExTRI; PMID 18077674
- EGF (epidermal growth factor): ExTRI; PMID 16627587
- EWSR1 (EWS RNA binding protein 1): ExTRI; PMID 16206264
- APOC3 (apolipoprotein C3): ExTRI; PMID 9893992
- CYP2B6 (cytochrome P450 family 2 subfamily B member 6): ExTRI; PMID 12213901
- AKR1C4 (aldo-keto reductase family 1 member C4): ExTRI; PMID 18024509
- ABCD2 (ATP binding cassette subfamily D member 2): ExTRI; PMID 10504404
- NRIP1 (nuclear receptor interacting protein 1): ExTRI; PMID 11459805
- TH (tyrosine hydroxylase): ExTRI; PMID 16606843
- IL2 (interleukin 2): ExTRI; PMID 7565732
- FSHR (follicle stimulating hormone receptor): ExTRI; PMID 11328853
- SF1 (splicing factor 1): ExTRI; PMID 11259267, 11713202, 11861512, 12213901, 12697699, 14580722
- PCK1 (phosphoenolpyruvate carboxykinase 1): ExTRI; PMID 23074219
- PRKN (parkin RBR E3 ubiquitin protein ligase): ExTRI; PMID 22427816
- LBP (lipopolysaccharide binding protein): ExTRI; PMID 21195129
- DHH (desert hedgehog signaling molecule): ExTRI; PMID 15829514
- EPO (erythropoietin): ExTRI; PMID 7891708
- GLB1 (galactosidase beta 1): ExTRI; PMID 9232190
- ESRRB (estrogen related receptor beta): ExTRI; PMID 23508100
- SNW1 (SNW domain containing 1): ExTRI; PMID 11278756
- AMH (anti-Mullerian hormone): ExTRI, NTNU curated, TRRUST; PMID 11259267, 11990799, 12732652, 13678390, 15829514
